MNXR201006: reaction in the MetaNetX namespace

Reaction: UDP (MNXM1102128) + 3-O-{beta-D-galactosyl-(1->3)-[beta-D-galactosyl-(1->4)-6-O-sulfo-N-acetyl-beta-D-glucosaminyl-(1->6)]-N-acetyl-alpha-D-galactosaminyl}-L-threonyl-[protein] (MNXM1563256) = UDP-alpha-D-galactose (MNXM1104754) + 3-O-{beta-D-galactosyl-(1->3)-[6-O-sulfo-N-acetyl-beta-D-glucosaminyl-(1->6)]-N-acetyl-alpha-D-galactosaminyl}-L-threonyl-[protein] (MNXM1563250)
Not balanced or not checked.
Compounds:
- UDP (MNXM1102128; chebi:58223), C9H11N2O12P2, charge -3, SMILES O=C1C=CN([C@@H]2O[C@H](COP(=O)([O-])OP(=O)([O-])[O-])[C@@H](O)[C@H]2O)C(=O)N1
- 3-O-{beta-D-galactosyl-(1->3)-[beta-D-galactosyl-(1->4)-6-O-sulfo-N-acetyl-beta-D-glucosaminyl-(1->6)]-N-acetyl-alpha-D-galactosaminyl}-L-threonyl-[protein] (MNXM1563256; rheaG:17397)
- UDP-alpha-D-galactose (MNXM1104754; chebi:66914), C15H22N2O17P2, charge -2, SMILES O=C1C=CN([C@@H]2O[C@H](COP(=O)([O-])OP(=O)([O-])O[C@H]3O[C@H](CO)[C@H](O)[C@H](O)[C@H]3O)[C@@H](O)[C@H]2O)C(=O)N1
- 3-O-{beta-D-galactosyl-(1->3)-[6-O-sulfo-N-acetyl-beta-D-glucosaminyl-(1->6)]-N-acetyl-alpha-D-galactosaminyl}-L-threonyl-[protein] (MNXM1563250; rheaG:17370)

The same reaction in each source database:
- Rhea 67872: 3-O-{beta-D-galactosyl-(1->3)-[6-O-sulfo-N-acetyl-beta-D-glucosaminyl-(1->6)]-N-acetyl-alpha-D-galactosaminyl}-L-threonyl-[protein] + UDP-alpha-D-galactose = 3-O-{beta-D-galactosyl-(1->3)-[beta-D-galactosyl-(1->4)-6-O-sulfo-N-acetyl-beta-D-glucosaminyl-(1->6)]-N-acetyl-alpha-D-galactosaminyl}-L-threonyl-[protein] + UDP + H(+)
